Organism: Escherichia coli (strain K12)

Member: 3-ketoacyl-CoA thiolase FadA, gene fadA (b3845), UniProt P21151, EC 2.3.1.16
  a 3-oxoacyl-CoA + CoA => an acyl-CoA + acetyl-CoA [RHEA:21564] PMID:8454629
  Location: Cytoplasm
Member: Fatty acid oxidation complex subunit alpha, gene fadB (b3846), UniProt P21177, EC 4.2.1.17, 5.1.2.3, 5.3.3.8, 1.1.1.35
  a (3S)-3-hydroxyacyl-CoA + NAD(+) = a 3-oxoacyl-CoA + NADH + H(+) [RHEA:22432]
  a (3S)-3-hydroxyacyl-CoA = a (2E)-enoyl-CoA + H2O [RHEA:16105]
  a 4-saturated-(3S)-3-hydroxyacyl-CoA = a (3E)-enoyl-CoA + H2O [RHEA:20724]
  (3S)-3-hydroxybutanoyl-CoA = (3R)-3-hydroxybutanoyl-CoA [RHEA:21760]
  a (3Z)-enoyl-CoA = a 4-saturated (2E)-enoyl-CoA [RHEA:45900]
  a (3E)-enoyl-CoA = a 4-saturated (2E)-enoyl-CoA [RHEA:45228]
  Function: Involved in the aerobic and anaerobic degradation of long-chain fatty acids via beta-oxidation cycle. Catalyzes the formation of 3-oxoacyl-CoA from enoyl-CoA via L-3-hydroxyacyl-CoA. It can also use D-3-hydroxyacyl-CoA and cis-3-enoyl-CoA as substrate.
  Evidence for the pathway: by sequence model
Member: Long-chain-fatty-acid--CoA ligase, gene fadD (b1805), UniProt P69451, EC 6.2.1.3
  a long-chain fatty acid + ATP + CoA => a long-chain fatty acyl-CoA + AMP + diphosphate [RHEA:15421] PMID:15213221
  hexadecanoate + ATP + CoA => hexadecanoyl-CoA + AMP + diphosphate [RHEA:30751] PMID:15213221
  dodecanoate + ATP + CoA => dodecanoyl-CoA + AMP + diphosphate [RHEA:33623] PMID:15213221
  (9Z)-octadecenoate + ATP + CoA => (9Z)-octadecenoyl-CoA + AMP + diphosphate [RHEA:33607] PMID:15213221
  tetradecanoate + ATP + CoA => tetradecanoyl-CoA + AMP + diphosphate [RHEA:33619] PMID:15213221
  decanoate + ATP + CoA => decanoyl-CoA + AMP + diphosphate [RHEA:33627] PMID:15213221
  octanoate + ATP + CoA => octanoyl-CoA + AMP + diphosphate [RHEA:33631] PMID:15213221
  Cofactors: Mg(2+)
  Location: Cell membrane; Peripheral membrane protein
  Function: Catalyzes the esterification, concomitant with transport, of exogenous long-chain fatty acids into metabolically active CoA thioesters for subsequent degradation or incorporation into phospholipids. Activity is the highest with fatty acid substrates of > 10 carbon atoms (PubMed:15213221). Is involved in the aerobic beta-oxidative degradation of fatty acids, which allows aerobic growth of E.coli on fatty acids as a sole carbon and energy source (PubMed:12535077).
  Evidence for the pathway: experimental (PMID:12535077, PMID:15213221)
Member: Acyl-coenzyme A dehydrogenase, gene fadE (b0221), UniProt Q47146, EC 1.3.8.7, 1.3.8.8
  a medium-chain 2,3-saturated fatty acyl-CoA + oxidized [electron-transfer flavoprotein] + H(+) = a medium-chain (2E)-enoyl-CoA + reduced [electron-transfer flavoprotein] [RHEA:14477] PMID:12057976
  a long-chain 2,3-saturated fatty acyl-CoA + oxidized [electron-transfer flavoprotein] + H(+) = a long-chain (2E)-enoyl-CoA + reduced [electron-transfer flavoprotein] [RHEA:17721] PMID:12057976
  Cofactors: FAD
  Function: Catalyzes the dehydrogenation of acyl-coenzymes A (acyl-CoAs) to 2-enoyl-CoAs, the first step of the beta-oxidation cycle of fatty acid degradation. Is required for E.coli to utilize dodecanoate or oleate as the sole carbon and energy source for growth.
  Evidence for the pathway: experimental (PMID:12057976)
Member: 2,4-dienoyl-CoA reductase [(2E)-enoyl-CoA-producing], gene fadH (b3081), UniProt P42593, EC 1.3.1.34
  a 4,5-saturated-(2E)-enoyl-CoA + NADP(+) = a (2E,4E)-dienoyl-CoA + NADPH + H(+) [RHEA:12136] PMID:18171025, PMID:6363415, PMID:9346310
  a (2E,4Z)-dienoyl-CoA + NADPH + H(+) = a 4,5-saturated-(2E)-enoyl-CoA + NADP(+) [RHEA:45232] PMID:6363415
  (2E)-decenoyl-CoA + NADP(+) = (2E,4E)-decadienoyl-CoA + NADPH + H(+) [RHEA:53296] PMID:18171025, PMID:6363415, PMID:9346310
  (2E)-decenoyl-CoA + NADP(+) = (2E,4Z)-decadienoyl-CoA + NADPH + H(+) [RHEA:53708] PMID:6363415
  Cofactors: FMN, FAD, [4Fe-4S] cluster
  Regulation: Is non-competitively inhibited by NADH.
  Evidence for the pathway: curator inference (PMID:10933894, PMID:6363415)
Member: 3-ketoacyl-CoA thiolase FadI, gene fadI (b2342), UniProt P76503, EC 2.3.1.16
  an acyl-CoA + acetyl-CoA = a 3-oxoacyl-CoA + CoA [RHEA:21564] PMID:12270828
  Location: Cytoplasm
  Evidence for the pathway: curator inference (PMID:12270828)
Member: Fatty acid oxidation complex subunit alpha, gene fadJ (b2341), UniProt P77399, EC 4.2.1.17, 5.1.2.3, 1.1.1.35
  a (3S)-3-hydroxyacyl-CoA = a (2E)-enoyl-CoA + H2O [RHEA:16105] PMID:12270828
  a 4-saturated-(3S)-3-hydroxyacyl-CoA = a (3E)-enoyl-CoA + H2O [RHEA:20724]
  a (3S)-3-hydroxyacyl-CoA + NAD(+) = a 3-oxoacyl-CoA + NADH + H(+) [RHEA:22432] PMID:12270828
  (3S)-3-hydroxybutanoyl-CoA = (3R)-3-hydroxybutanoyl-CoA [RHEA:21760]
  Location: Cytoplasm
  Function: Catalyzes the formation of a hydroxyacyl-CoA by addition of water on enoyl-CoA. Also exhibits 3-hydroxyacyl-CoA epimerase and 3-hydroxyacyl-CoA dehydrogenase activities. Strongly involved in the anaerobic degradation of long and medium-chain fatty acids in the presence of nitrate and weakly involved in the aerobic degradation of long-chain fatty acids.
Member: Medium-chain fatty-acid--CoA ligase, gene fadK (b1701), UniProt P38135, EC 6.2.1.-
  hexanoate + ATP + CoA = hexanoyl-CoA + AMP + diphosphate [RHEA:43740] PMID:15213221
  octanoate + ATP + CoA = octanoyl-CoA + AMP + diphosphate [RHEA:33631] PMID:15213221, PMID:19477415
  dodecanoate + ATP + CoA = dodecanoyl-CoA + AMP + diphosphate [RHEA:33623] PMID:19477415
  Cofactors: Mg(2+)
  Location: Cell membrane; Peripheral membrane protein
  Evidence for the pathway: experimental (PMID:12535077, PMID:15213221)

Pathway: fatty acid beta-oxidation (lipid metabolism) in Escherichia coli (strain K12).
